Sotolongo-Costa2003 - Behavior of tumors under nonstationary therapy (BioModels BIOMD0000000785)

Publication: doi:10.1016/S0167-2789(03)00005-8
Annotated as: GO:0002424

This model describes the interaction dynamics of a lymphocyte-tumor cell population.

Compartments: compartment (size 1) NCIT:C94498

Species
- x_Malignant_Cells: initial 5.3; CL:0001063
- y_Lymphocytes: initial 6.7; CL:0000542

Reactions
1. Malignant_Cells_Growth: (nothing) => x_Malignant_Cells
   rate = compartment * Function_for_Malignant_Cells_Growth(alpha, x_Malignant_Cells)
   NCIT:C18081
2. Malignant_Cells_Death_Lymphocytes: x_Malignant_Cells => y_Lymphocytes
   rate = compartment * Function_for_Malignant_Cells_Death_Lymphocytes(x_Malignant_Cells, y_Lymphocytes)
   GO:0001906
3. Lymphocytes_Production: (nothing) => y_Lymphocytes
   rate = compartment * Constant_flux__irreversible(sigma)
   NCIT:C18081
4. Lymphocyte_Death: y_Lymphocytes => (nothing)
   rate = compartment * Function_for_Lymphocyte_Elimination_1(y_Lymphocytes, alpha)
   GO:0008219
5. Lymphocyte_Elimination_Malignant_Cells: y_Lymphocytes => (nothing)
   modifier: x_Malignant_Cells (raises the rate)
   rate = compartment * Function_for_Lymphocyte_Elimination_Malignant_Cells(k, x_Malignant_Cells)
   GO:0008219

Functions
- Constant_flux__irreversible(v) = v
- Function_for_Malignant_Cells_Growth(alpha, x) = alpha * x
- Function_for_Lymphocyte_Elimination_1(y, alpha) = y / alpha
- Function_for_Lymphocyte_Elimination_Malignant_Cells(k, x) = k * x
- Function_for_Malignant_Cells_Death_Lymphocytes(x, y) = x * y

Parameters
alpha = 2; k = 0.2; sigma = 0.25